Fatty acid biosynthesis in Pyrenophora tritici-repentis (strain Pt-1C-BFP) (Wheat tan spot fungus) (Drechslera tritici-repentis)

Class: Lipid metabolism

Member: Very-long-chain 3-oxoacyl-CoA reductase, gene PTRG_11203, UniProt B2WMJ3, EC 1.1.1.330
  a very-long-chain (3R)-3-hydroxyacyl-CoA + NADP(+) = a very-long-chain 3-oxoacyl-CoA + NADPH + H(+) [RHEA:48680]
  Location: Endoplasmic reticulum membrane; Single-pass membrane protein
  Evidence for the pathway: by similarity
